Text mining of the figure suggests these Homo sapiens genes: CBS, DAO, CAT

Caption: Schematic representation of three major sources of H2S: enzymatic pathway, nonenzymatic pathway, and bacterial origins. Cystathionine β-synthase (CBS) catalyzes homocysteine to produce Cystathionine. Cystathionine γ-lyase (CSE) catalyzes cystathionine to form l-cysteine or l-cysteine to generate H2S. 3-Mercaptopyruvate sulfurtransferase (3MST) produces H2S from 3-mercaptopyruvate, which is generated by cysteine aminotransferase (CAT) and d-amino acid oxidase (DAO) from l-cysteine and d-cysteine, respectively. Another source of endogenous H2S is coming from nonenzymatic processes. The other source of H2S is derived from gut microbes, mainly by the sulfate-reducing bacteria (SRB).
Paper: Preventing Developmental Origins of Cardiovascular Disease: Hydrogen Sulfide as a Potential Target?. Chien-Ning Hsu, et al. Antioxidants (Basel). 2021 Feb;10(2):247. PMC7914659, F1
Pathway figure: Three major sources of H2S: enzymatic pathway, nonenzymatic pathway, and bacterial origins
